MNXR171519: reaction in the MetaNetX namespace

Reaction: L-cystine-bis-glycine (MNXM168103) + 2 H2O (WATER) = 2 glycine (MNXM29) + L-cystine (MNXM927)
Mass and charge balanced.
Compounds:
- L-cystine-bis-glycine (MNXM168103; chebi:143812), C10H18N4O6S2, charge 0, SMILES [NH3+][C@@H](CSSC[C@H]([NH3+])C(=O)NCC(=O)[O-])C(=O)NCC(=O)[O-]
- H2O (WATER; mnx:WATER), H2O, charge 0, SMILES [H]O[H]
- glycine (MNXM29; chebi:57305), C2H5NO2, charge 0, SMILES [NH3+]CC(=O)[O-]
- L-cystine (MNXM927; chebi:35491), C6H12N2O4S2, charge 0, SMILES [NH3+][C@@H](CSSC[C@H]([NH3+])C(=O)[O-])C(=O)[O-]

The same reaction in each source database:
- Rhea 60520: L-cystine-bis-glycine + 2 H2O = L-cystine + 2 glycine
